Organism: Homo sapiens

Steps (the source gives no order; links and order are inferred where one step's product is used by another):

Step 1. Gene expression
Product: EPO
Location: extracellular region
Activators (+): the process response to hypoxia | HIF-1-alpha/ARNT/CREB/p300/JAB1/c-JUN [nucleus]
Where:
  HIF-1-alpha/ARNT/CREB/p300/JAB1/c-JUN = complex of HIF-1-alpha (HIF1A), c-JUN, JAB1 (COPS5), p300 (EP300), ARNT, CREB (CREB1)
Followed by: step 2

Step 2. Complex assembly
Equation: EPO R/EPO R/JAK2/JAK2 + EPO [extracellular region] → EPO/EPO R/EPO R/JAK2/JAK2
Where:
  EPO R/EPO R/JAK2/JAK2 = complex of 2 EPO R (EPOR), 2 JAK2
  EPO/EPO R/EPO R/JAK2/JAK2 = complex of EPO, 2 EPO R (EPOR), 2 JAK2
Followed by: protein ubiquitination

Step 3. Transport
Equation: NF-kappa-B {form 2} [cytoplasm] → NF-kappa-B {form 2} [nucleus]
Where:
  NF-kappa-B {form 2} = complex of p50, RELA
Followed by: step 4

Step 4. Gene expression
Product: superoxide dismutase 2 (SOD2)
Activators (+): NF-kappa-B {form 2} [nucleus]
Followed by: step 5

Step 5.
Equation: ROS → ROS {inactive}
Catalysed by: superoxide dismutase 2 (SOD2)
Where:
  ROS {inactive} = ROS

Step 6. Gene expression
Product: p21 (CDKN1A)
Activators (+): the process response to hypoxia | HIF-1-alpha/ARNT/CREB/p300/JAB1/c-JUN [nucleus]

Step 7. Gene expression
Product: glycolytic enzymes
Activators (+): the process response to hypoxia | HIF-1-alpha/ARNT/CREB/p300/JAB1/c-JUN [nucleus]

Members (12): ARNT, CDKN1A, COPS5, CREB1, EP300, EPO, EPOR, HIF1A, JAK2, JUN, RELA, SOD2

Pathway: erythropoietin mediated neuroprotection through nf-kb
BioCarta (as imported by the Pathway Interaction Database) eponfkbpathway

Outcomes:
- protein ubiquitination: activators (+): EPO/EPO R/EPO R/JAK2/JAK2